Reaction: ATP + Protein <-> ADP + Phosphoprotein (SABIO-RK)

Arabidopsis thaliana: Protein-serine/threonine kinases (EC 2.7.11), CRK3 (Q9CAL2). Source: Arabidopsis cytosolic glutamine synthetase AtGLN1;1 is a potential substrate of AtCRK3 involved in leaf senescence (PMID 16472779).
  Protein + ATP => Phosphoprotein + ADP; tissue leaf; activated by Mg2+; recombinant; pH 7.5, 30 °C; concentration(ATP) 5e-05 M, concentration(Mg2+) 0.01 M, Km(Protein) 2.04e-05 ± 1.1e-06 M
Archaeoglobus fulgidus: enzyme, copA (O29777). Source: Characterization of a thermophilic P-type Ag+/Cu+-ATPase from the extremophile Archaeoglobus fulgidus (PMID 11756450).
  Protein + ATP => ADP + Phosphoprotein; activated by Ag+; recombinant; pH 7.5, 37 °C; concentration(Phosphoprotein) 1.4e-06 ± 3e-08 mol g^-1, concentration(Ag+) 0 to 0.0005 M, Km(Ag+) 2.3e-05 ± 2.3e-06 M, concentration(Protein) 0.05 mg/ml, concentration(ATP) 2.5e-05 M
Archaeoglobus fulgidus:
  Protein + ATP => Phosphoprotein + ADP; recombinant; pH 7.5, 37 °C; concentration(Protein) 0.05 mg/ml, concentration(Phosphoprotein) 1.6e-06 ± 5e-08 mol g^-1, concentration(ATP) 0 to 2.5e-05 M, concentration(Ag+) 0.0001 M, Km(ATP) 4.81e-06 ± 4.4e-07 M
  Protein + ATP => Phosphoprotein + ADP; recombinant; pH 7.5, 37 °C; concentration(Cu+) 0 to 0.0005 M, concentration(Phosphoprotein) 1.08e-06 ± 2e-08 mol g^-1, Km(Cu+) 3.9e-06 ± 4e-07 M, concentration(ATP) 2.5e-05 M, concentration(Protein) 0.05 mg/ml
Archaeoglobus fulgidus: Cu+-exporting ATPase (EC 7.2.2.8), copA (O29777). Source: Functional roles of metal binding domains of the Archaeoglobus fulgidus Cu(+)-ATPase CopA (PMID 12974640).
  ATP + Protein => ADP + Phosphoprotein; activated by Ag+; rate law Michaelis-Menten; recombinant; pH 7.5, 37 °C; concentration(Ag+) 0.0001 M, Km(ATP) 1.66e-05 ± 1.5e-06 M, concentration(ATP) 0 to 2.5e-05 M, concentration(unknown compound) 0.05 mg/ml
  ATP + Protein => ADP + Phosphoprotein; activated by Ag+
Danio rerio: non-specific serine/threonine protein kinase (EC 2.7.11.1). Source: Generation of protein kinase Ck1alpha mutants which discriminate between canonical and non-canonical substrates (PMID 15975091).
  ATP + Protein => ADP + Phosphoprotein; rate law Michaelis-Menten; recombinant; pH 7.5, 37 °C; concentration(ATP) 0.0001 M, Vmax 3.75e-14 mol/s, Vmax/Km(Protein) 2.567e-06 s^-1, Km(Protein) 0.000318 M
  ATP + Protein => ADP + Phosphoprotein
  Protein + ATP => Phosphoprotein + ADP
  Protein + ATP => ADP + Phosphoprotein
  ATP + Protein => Phosphoprotein + ADP
  ATP + Protein => ADP + Phosphoprotein; rate law Michaelis-Menten; recombinant; pH 7.5, 37 °C; Km(Protein) 0.00033 M, Vmax 7.75e-15 mol/s, concentration(ATP) 0.0001 M, Vmax/Km(Protein) 7.833e-07 s^-1
  ATP + Protein => ADP + Phosphoprotein; rate law Michaelis-Menten; recombinant; pH 7.5, 37 °C; Km(Protein) 0.000146 M, Vmax 9.417e-15 mol/s, Vmax/Km(Protein) 2.15e-06 s^-1, concentration(ATP) 0.0001 M
  ATP + Protein => Phosphoprotein + ADP; rate law Michaelis-Menten; recombinant; pH 7.5, 37 °C; Vmax 1.767e-14 mol/s, concentration(ATP) 0.0001 M, Vmax/Km(Protein) 3.1e-06 s^-1, Km(Protein) 0.00019 M
  ATP + Protein => Phosphoprotein + ADP; rate law Michaelis-Menten; recombinant; pH 7.5, 37 °C; Km(Protein) 0.000168 M, Vmax/Km(Protein) 3.967e-06 s^-1, concentration(ATP) 0.0001 M, Vmax 1.998e-14 mol/s
  ATP + Protein => ADP + Phosphoprotein; rate law Michaelis-Menten; recombinant; pH 7.5, 37 °C; Vmax 7.433e-15 mol/s, concentration(ATP) 0.0001 M, Km(Protein) 3e-05 M
  Protein + ATP => Phosphoprotein + ADP; rate law Michaelis-Menten; recombinant; pH 7.5, 37 °C; Vmax 7.133e-15 mol/s, concentration(ATP) 0.0001 M, Km(Protein) 3.2e-05 M
Homo sapiens: non-specific serine/threonine protein kinase (EC 2.7.11.1). Source: Regulation of Protein Kinase D by Multisite Phosphorylation IDENTIFICATION OF PHOSPHORYLATION SITES BY MASS SPECTROMETRY AND CHARACTERIZATION BY SITE-DIRECTED MUTAGENESIS (PMID 10867018).
  ATP + Protein => Phosphoprotein + ADP; tissue kidney; recombinant; pH 8, 30 °C; concentration(ATP) 0 to 0.0005 M, Km(Protein) 3.6e-05 ± 5e-06 M, concentration(Protein) 0 to 0.0005 M, kcat 0.45 s^-1, Vmax 0.0004833 ± 3.333e-05 katal g^-1, Km(ATP) 7.4e-05 ± 1.5e-05 M
  Protein + ATP => Phosphoprotein + ADP; tissue kidney; recombinant; pH 8, 30 °C; Km(ATP) 6.5e-05 ± 9e-06 M, concentration(ATP) 0 to 0.0005 M, Km(Protein) 4.8e-05 ± 8e-06 M, kcat 5.3 s^-1, Vmax 0.005583 ± 0.00025 katal g^-1, concentration(Protein) 0 to 0.0005 M
  ATP + Protein => Phosphoprotein + ADP; tissue kidney
  Protein + ATP => ADP + Phosphoprotein; tissue kidney
  Protein + ATP => Phosphoprotein + ADP; tissue kidney
  Protein + ATP => Phosphoprotein + ADP; tissue kidney; recombinant; pH 8, 30 °C; concentration(Protein) 0 to 0.0005 M, kcat 1.2 s^-1, Vmax 0.001317 ± 5e-05 katal g^-1, concentration(ATP) 0 to 0.0005 M, Km(ATP) 5.8e-05 ± 4e-06 M, Km(Protein) 2.6e-05 ± 4e-06 M
  Protein + ATP => Phosphoprotein + ADP; tissue kidney; recombinant; pH 8, 30 °C; concentration(ATP) 0 to 0.0005 M, Km(ATP) 8.3e-05 ± 1.1e-05 M, concentration(Protein) 0 to 0.0005 M, kcat 6.1 s^-1, Vmax 0.006383 ± 0.0003833 katal g^-1, Km(Protein) 6.8e-05 ± 7e-06 M
  ATP + Protein => ADP + Phosphoprotein; tissue kidney
Homo sapiens: non-specific serine/threonine protein kinase (EC 2.7.11.1), PDPK1 (O15530). Source: Discovery of PDK1 kinase inhibitors with a novel mechanism of action by ultrahigh throughput screening (PMID 20385558).
  ATP + Protein => ADP + Phosphoprotein; rate law Rapid equilibrium random Bi Bi; recombinant; pH 7.5; Km(ATP) 5.6e-06 ± 9e-07 M, concentration(Protein) 1e-08 to 6.5e-07 M, concentration(ATP) 3.8e-07 to 3e-05 M, concentration(unknown compound) 2.5e-10 M, Km(Protein) 4e-08 ± 2e-09 M
  ATP + Protein => ADP + Phosphoprotein; inhibited by 9-Fluoro-2-(2-methyl-2-propanyl)-1,6-dihydro-7H-benzo[h]imidazo[4,5-f]isoquinolin-7-one
  ATP + Protein => Phosphoprotein + ADP; inhibited by PIF-tide
Homo sapiens: protein kinase C (EC 2.7.11.13).
  Protein + ATP => ADP + Phosphoprotein; rate law Michaelis-Menten; recombinant; pH 7.5, 30 °C; Vmax 2.333e-10 ± 3.833e-11 mol s^-1 g^-1, concentration(ATP) 1.25e-06 to 2e-05 M, Km(ATP) 1.35e-05 ± 4.25e-06 M, concentration(Protein) 5e-05 M
Homo sapiens: protein kinase C (EC 2.7.11.13), PRKCA (P17252). Source: Unique structural and functional properties of the ATP-binding domain of atypical protein kinase C-iota (PMID 10906326).
  ATP + Protein => Phosphoprotein + ADP; rate law Michaelis-Menten; pH 7.5, 30 °C; concentration(ATP) 1.25e-06 to 2e-05 M, Km(ATP) 3.88e-05 M, Vmax 1.4e-10 mol s^-1 g^-1, concentration(Protein) 5e-05 M
Mus musculus: mitogen-activated protein kinase (EC 2.7.11.24), Mapk14 (P47811). Source: Catalysis and function of the p38 alpha.MK2a signaling complex (PMID 15287722).
  ATP + Protein => Phosphoprotein + ADP; rate law Michaelis-Menten; pH 7.6, 25 °C; concentration(Protein) 0 to 1e-06 M, concentration(ATP) 0.00015 M, Km(Protein) 4.3e-08 ± 1.2e-08 M, concentration(unknown compound) 1e-09 M, kcat 0.049 ± 0.002 s^-1
  ATP + Protein => ADP + Phosphoprotein; rate law Michaelis-Menten; pH 7.6, 25 °C; concentration(Protein) 1.5e-06 M, concentration(unknown compound) 1e-09 M, kcat 0.099 ± 0.003 s^-1, concentration(ATP) 0 to 0.00015 M, Km(ATP) 2.49e-05 ± 2.7e-06 M
  ATP + Protein => ADP + Phosphoprotein; rate law Michaelis-Menten; pH 7.6, 25 °C; concentration(ATP) 0.00015 M, kcat 0.33 ± 0.01 s^-1, concentration(Protein) 0 to 1e-06 M, Km(Protein) 1.08e-07 ± 1.3e-08 M, concentration(unknown compound) 1e-09 M
Mus musculus: mitogen-activated protein kinase (EC 2.7.11.24), Mapk14 (P47811). Source: Enzymatic activity and substrate specificity of mitogen-activated protein kinase p38alpha in different phosphorylation states (PMID 18669639).
  ATP + Protein => Phosphoprotein + ADP; rate law Michaelis-Menten; recombinant; pH 7, 25 °C; kcat 6.99 ± 1.09 s^-1, concentration(Protein) 0 to 0.0025 M, concentration(ATP) 0.001 M, Km(Protein) 0.0028 ± 0.000691 M, concentration(unknown compound) 1.1e-08 M, kcat/Km(Protein) 2500 ± 1000 M^-1 s^-1
  ATP + Protein => Phosphoprotein + ADP; concentration(ATP) 0.001 M, concentration(Protein) 0 to 0.0025 M, kcat/Km(Protein) 22.4 ± 3.1 M^-1 s^-1, concentration(Enzyme) 1.1e-08 M
  Protein + ATP => Phosphoprotein + ADP; concentration(Protein) 0 to 0.0025 M, kcat/Km(Protein) 3.2 ± 0.48 M^-1 s^-1, concentration(ATP) 0.001 M, concentration(Enzyme) 1.1e-08 M
  Protein + ATP => ADP + Phosphoprotein; rate law Michaelis-Menten; recombinant; pH 7, 25 °C; kcat/Km(Protein) 2.3e+06 ± 5e+05 M^-1 s^-1, concentration(ATP) 0.001 M, kcat 4.7 ± 0.3 s^-1, concentration(Protein) 0 to 1e-05 M, Km(Protein) 2.03e-06 ± 3.4e-07 M, concentration(unknown compound) 2.9e-08 M
  Protein + ATP => Phosphoprotein + ADP; rate law Michaelis-Menten; recombinant; pH 7, 25 °C; concentration(unknown compound) 2.9e-08 M, Km(Protein) 2.01e-05 ± 3.2e-06 M, concentration(Protein) 0 to 1e-05 M, kcat 3.8 ± 0.3 s^-1, kcat/Km(Protein) 1.9e+05 ± 5e+04 M^-1 s^-1, concentration(ATP) 0.001 M
  ATP + Protein => Phosphoprotein + ADP; concentration(Enzyme) 2.9e-08 M, concentration(ATP) 0.001 M, concentration(Protein) 0 to 1e-05 M, kcat/Km(Protein) 2497 ± 382 M^-1 s^-1
  ATP + Protein => Phosphoprotein + ADP; concentration(Protein) 0 to 1e-05 M, kcat/Km(Protein) 691 ± 34 M^-1 s^-1, concentration(Enzyme) 2.9e-08 M, concentration(ATP) 0.001 M
  Protein + ATP => Phosphoprotein + ADP; rate law Michaelis-Menten; recombinant; pH 7, 25 °C; concentration(ATP) 0.001 M, concentration(Protein) 0 to 0.0025 M, kcat/Km(Protein) 4.8e+04 ± 6000 M^-1 s^-1, kcat 31.6 ± 1.1 s^-1, concentration(unknown compound) 1.1e-08 M, Km(Protein) 0.000656 ± 6.2e-05 M